Pathway figure: Androgen biosynthesis in prostate cancer cells
Paper: Androgen biosynthesis in castration-resistant prostate cancer. Trevor M Penning. Endocr Relat Cancer. ;21(4):T67-T78. PMC4167409, F1
Candidate Homo sapiens genes, from OCR of the figure and alias matching: CYP17A1, HSD3B1, AKR1C2, AKR1C3, AKR1C1, HSD17B6

Caption: Androgen biosynthesis in prostate cancer cells. Reactions in the blue rectangle are known to occur in the prostate. Names of genes (in italics) that code for the various enzymes are shown. The classical pathway to DHT synthesis is indicated by black arrows, the alternative pathway to DHT synthesis is indicated by green arrows, and the backdoor pathway to DHT synthesis is indicated by blue arrows.
